HPX: pathway-derived functional interactions
Reactome functional interaction network. Organism: Homo sapiens.

- HPX is functionally linked, without direction, to [same complex, shared input] LRP1.
- HPX is functionally linked, without direction, to [shared input] ALB, HBA1, HBB.